Galactarate degradation in Salmonella paratyphi C (strain RKS4594)

Class: Carbohydrate acid metabolism

Sub-pathway: D-glycerate from galactarate
Step 2 of 3: 5-keto-4-deoxy-D-glucarate aldolase, gene garL (SPC_3325), UniProt C0PZ22, EC 4.1.2.20
  5-dehydro-4-deoxy-D-glucarate = 2-hydroxy-3-oxopropanoate + pyruvate [RHEA:27726]
  2-dehydro-3-deoxy-D-glucarate = 2-hydroxy-3-oxopropanoate + pyruvate [RHEA:10268]
  Cofactors: Mg(2+)
  Function: Catalyzes the reversible retro-aldol cleavage of both 5-keto-4-deoxy-D-glucarate and 2-keto-3-deoxy-D-glucarate to pyruvate and tartronic semialdehyde.
  Evidence for the pathway: by sequence model
